A compound

[Properties]
Formula: C30H28O12
Exact mass: 580.1581
Mol weight: 580.53

This compound is Gambiriin A1.
KEGG compound C17772

[Cross-references]
PubChem: 96024091
ChEBI: 81325
KNApSAcK: C00008928
J-GLOBAL: J2.360.342J
